Complex: NFKBIB-THRB complex
Species: Homo sapiens
Database: CORUM
Synonyms: TRIP9-THRB complex
Functions: nucleus; positive regulation of DNA-templated transcription; cellular response to thyroid hormone stimulus
Drugs: Using LexA-beta-galactose reporter gene experiments in EGY48 cells, it was shown that liothyronine (T3) enhances the transactivation activity of the NFKBIB-THRB complex (PMID: 7776974).
Cell line: EGY48 cells
Purification: two hybrid; luminiscence technology
Reference: PMID 7776974

Subunits (2):
- NFKBIB (NFKB inhibitor beta): NF-kappa-B inhibitor beta
- THRB (thyroid hormone receptor beta): Thyroid hormone receptor beta
